A biochemical reaction

Equation:
Citrate + N6-Acetyl-N6-hydroxy-L-lysine + ATP <=> N2-Citryl-N6-acetyl-N6-hydroxy-L-lysine + AMP + Diphosphate

Compounds:
* ATP (C00002, C10H16N5O13P3)
* Diphosphate (C00013, H4P2O7)
* AMP (C00020, C10H14N5O7P)
* Citrate (C00158, C6H8O7)
* N6-Acetyl-N6-hydroxy-L-lysine (C03955, C8H16N2O4)
* N2-Citryl-N6-acetyl-N6-hydroxy-L-lysine (C20333, C14H22N2O10)

Substrate-product pairs:
* N6-Acetyl-N6-hydroxy-L-lysine / N2-Citryl-N6-acetyl-N6-hydroxy-L-lysine (RC00064)
* Citrate / N2-Citryl-N6-acetyl-N6-hydroxy-L-lysine (RC00090)

Pathways:
* Biosynthesis of various siderophores (map00975)
* Metabolic pathways (map01100)
* Biosynthesis of secondary metabolites (map01110)
* Microbial metabolism in diverse environments (map01120)

Modules:
* Aerobactin biosynthesis, lysine => aerobactin (M00918)

This reaction is citrate:N6-acetyl-N6-hydroxy-L-lysine ligase (AMP-forming).
KEGG reaction R10090

Enzymes:
* N2-citryl-N6-acetyl-N6-hydroxylysine synthase (EC 6.3.2.38)

Orthologs:
* N2-citryl-N6-acetyl-N6-hydroxylysine synthase (iucA, K03894)

Cross-references:
* RHEA: 32166
